Pathway figure: United airways disease
Paper: Eosinophils from Physiology to Disease: A Comprehensive Review. Giuseppe A. Ramirez, et al. Biomed Res Int. 2018;2018:9095275. PMC5829361, F3

Caption: United airways disease. Local inflammatory events at the level of the nasal mucosa and paranasal sinuses can correlate with ongoing inflammation in the lungs. Inherited and environmental factors cooperate in the development of such pathological scenario. Eosinophil-dominant responses play a central role in this setting and become active following several stimuli. Conventional allergic responses might prompt mast cell-assisted or direct eosinophil activation, when nasal or paranasal residing cells are challenged with aerial allergens and recognise systemically produced IgE. However, local production of IgE may also occur. Adaptive immune responses can be stimulated by the persistence of inflammatory triggers or by forced superantigenic activation in the setting of Staphylococcus aureus colonisation of the mucosal tissues. Disproportionate production of mucosal secretion and loss of tissue integrity due to persistent inflammation may paradoxically favour microbial proliferation and promote further inflammation. A mixture of infectious and allergic features characterises Aspergillus colonisation of the paranasal sinuses. Anti-Aspergillus IgE account for enhanced eosinophil inflammation. Mast cells are involved in a crucial cross-talk with eosinophils and may dominate the pathogenic cascade in selected conditions such as nonallergic rhinitis with mast cells (NARMA) or eosinophil-mast cell nonallergic rhinitis (NARESMA). Eicosanoids play a major role in this setting as they have vasomotor effects and promote eosinophil recruitment and activation. Nonsteroidal anti-inflammatory drugs may affect this signalling pathway and cause non-IgE-related hypersensitivity reactions at the level of both the upper and lower respiratory tract. In particular, the so-called aspirin exacerbated respiratory disease (AERD) is characterised by a constitutional overproduction of CysLTs, which can be further enhanced by COX-1 inhibitors such acetylsalicylic acid (ASA).
